Reaction: 2-Oxo-5-methyl-cis-muconate <-> CO2 + 2-Hydroxy-cis-hex-2,4-dienoate (SABIO-RK)